A biosynthetic gene cluster
Organism: Streptomyces rimosus subsp. rimosus ATCC 10970 (NCBI taxon 1265868)
Biosynthetic class: NRPS, Type I
Locus: NZ_ANSJ01000026.1, positions 30040-59133
Annotation: completeness unknown, quality questionable.

Genes, in cluster order
- SRIM_RS28595 (WP_050498799.1; 732 aa, - strand): FUSC family protein
- SRIM_RS28590 (WP_004571773.1; 266 aa, + strand): hypothetical protein
- SRIM_RS28585 (WP_004571774.1; 290 aa, - strand): TauD/TfdA family dioxygenase. predicted role: biosynthetic, additional; domain order TauD
- SRIM_RS28580 (WP_032920603.1; 191 aa, - strand): hypothetical protein
- SRIM_RS28575 (WP_030179607.1; 351 aa, - strand): GSCFA domain-containing protein. EC 3.1.-.-
- SRIM_RS28570 (WP_004571777.1; 3099 aa, - strand): non-ribosomal peptide synthetase. predicted role: biosynthetic; domain order AMP-binding - PCP - Condensation_LCL - AMP-binding - PCP - PKS_KS(Hybrid-KS) - PKS_KR - PP-binding - Thioesterase
- SRIM_RS28565 (WP_078586793.1; 1394 aa, - strand): non-ribosomal peptide synthetase. predicted role: biosynthetic; domain order Condensation_LCL - AMP-binding - PCP - Thioesterase
- SRIM_RS28560 (WP_004571779.1; 1005 aa, + strand): non-ribosomal peptide synthetase. predicted role: biosynthetic; domain order Condensation_LCL - AMP-binding - PCP
- SRIM_RS28555 (WP_004571780.1; 353 aa, - strand): ATP-dependent DNA ligase. EC 6.5.1.1
- SRIM_RS28550 (WP_004571781.1; 334 aa, + strand): non-homologous end-joining DNA ligase. EC 6.5.1.1
- SRIM_RS28545 (WP_004571782.1; 240 aa, - strand): hypothetical protein
- SRIM_RS28540 (WP_050498798.1; 187 aa, - strand): SigE family RNA polymerase sigma factor. predicted role: regulatory
- SRIM_RS28535 (WP_004571784.1; 269 aa, + strand): putative glycosyl hydrolase
- SRIM_RS28530 (WP_004571785.1; 313 aa, + strand): hypothetical protein

Assembly line
Modules named Unk have no recorded position, so they may be out of order or listed twice.
Module Unk01 on SRIM_RS28570 (NRPS type1): adenylation selecting isoleucine [Sequence-based prediction; Structure-based inference]. inactive
Module Unk02 on SRIM_RS28570 (NRPS type1): adenylation selecting proline [Sequence-based prediction; Structure-based inference]. inactive
Module Unk03 on SRIM_RS28560 (NRPS type1): adenylation selecting glycine [Sequence-based prediction; Structure-based inference]. inactive
Module Unk04 on SRIM_RS28565 (NRPS type1): adenylation selecting phenylalanine [Structure-based inference [PMID 27809474]]. inactive

References: PMID 27809474, doi:10.1021/acschembio.6b00779

This cluster makes rimosamide (MIBiG BGC0001760).

Compounds
- rimosamide: C30H44N4O9, 604.3108 Da; SMILES O=C([C@@H](N)C(CC)C)N1CC[C@@H](OC(C)=O)[C@@]1([H])[C@@H](OC([C@@H](NC(CNC(C(C)C)=O)=O)CC2=CC=CC=C2)=O)CC(O)=O; structure evidence: NMR [doi:10.1021/acschembio.6b00779]; Mass spectrometry [doi:10.1021/acschembio.6b00779]; MS/MS [doi:10.1021/acschembio.6b00779]